# NtcB regulon

Organism: Cyanothece sp. PCC 7425
Source: RegPrecise 3
Regulator type: Transcription factor
Regulation mode: activator (repressor)
Size: 7 genes in 3 operons
Method: comparative genomics reconstruction; positions are relative to the first gene's start codon

Regulated operons:
Operon nirA-nrtA-nrtB-nrtC-nrtD
  Site: ATGCAGGTTTGGCAT at -174 (score 4.5)
  nirA (Cyan7425_4573): ferredoxin--nitrite reductase
  nrtA (Cyan7425_4572): nitrate/nitrite ABC transport system, substrate-binding protein
  nrtB (Cyan7425_4571): nitrate/nitrite ABC transport system, permease protein
  nrtC (Cyan7425_4570): nitrate/nitrite ABC transport system, ATP-binding protein
  nrtD (Cyan7425_4569): nitrate/nitrite ABC transport system, ATP-binding protein
Operon psbJ
  Site: ATGCAGTTTATTCAT at -238 (score 4.6)
  psbJ (Cyan7425_2230): photosystem II protein J
Operon psbM
  Site: ATGCGGCACCTGTAT at -220 (score 3.9)
  psbM (Cyan7425_0859): photosystem II reaction centre M protein

Biological process: Nitrogen assimilation
Effector: Nitrite
Regulator family: LysR
Regulator locus tag: Cyan7425_1599
Regulog: NtcB - Cyanobacteria
